# CRP regulon (part 2 of 5)

Organism: Escherichia coli K-12 MG1655
Source: RegulonDB 14.5
Regulator type: transcription factor
Targets: 569 genes (441 activated, 84 repressed, 44 both)
Site symmetry: inverted-repeat
Sequences: binding site in capitals, flanks in lower case

CRP appears to interact with the Sxy protein to regulate some genes related to DNA uptake (natural competence). The residues Q194 and L196, located in the named Sxy Interacting Region (SIR) and close to the DNA-binding region in CRP, appear to be involved in the CRP-Sxy interaction . The CRP-Sxy complex recognized a DNA-binding site that has an asymmetric organization: it has two distinct half sites, one of which is similar to the canonical CRP DNA-binding site, but the other half site is less conserved . In E. coli and in some other bacteria, the putative regulon CRP-Sxy has been identified through microarray analysis .

Regulated transcription units and genes:
- ygcW: ygcW, putative deoxygluconate dehydrogenase
    activator when bound to cyclic-AMP, site agcagaggtgTTGTGTGAGAGTAATCACGCTTctgcttttta at -189.5 from the first gene; strong evidence (inferred computationally without human oversight; binding of purified proteins; high-throughput rna-seq evidence). PMID 30536863
- ortT: ortT, orphan toxin OrtT
    repressor when bound to cyclic-AMP, site actggtgaaaAAACTTGATGCACGTCAAAAAAtgacgcatat at -58.5 from the first gene; strong evidence (inferred computationally without human oversight; binding of purified proteins; high-throughput rna-seq evidence). PMID 30536863
- sgcXBCQAER: sgcX, KpLE2 phage-like element; putative endoglucanase with Zn-dependent exopeptidase domain; sgcB, putative PTS enzyme IIB component SgcB; sgcC, putative PTS enzyme IIC component SgcC; sgcQ, KpLE2 phage-like element; putative nucleoside triphosphatase; sgcA, putative PTS enzyme IIA component SgcA; sgcE, KpLE2 phage-like element; putative epimerase SgcE; sgcR, KpLE2 phage-like element; putative DNA-binding transcriptional regulator SgcR
    activator when bound to cyclic-AMP, site ttgcgcgtttTCACGTGAACGTTCTCACAATTattcgaccag at -76.5 from the first gene; strong evidence (inferred computationally without human oversight; binding of purified proteins; high-throughput rna-seq evidence). PMID 30536863
- abgR: abgR, putative LysR-type DNA-binding transcriptional regulator AbgR
    activator when bound to cyclic-AMP, site catcagtaaaAAGTGTGACCCGGTTCACGTAGcgatagtttt at -142.5 from the first gene; strong evidence (inferred computationally without human oversight; binding of purified proteins; high-throughput rna-seq evidence). PMID 30536863
- hicAB (promoter hicAp1, sigma70): hicA, mRNA interferase toxin HicA; hicB, antitoxin of the HicA-HicB toxin-antitoxin system /  DNA-binding transcriptional repressor HicB
    activator when bound to cyclic-AMP, site cgcaaagaaaTTCTGGAATCTTCCTTCCTGATtttgcattgc at -58.5 from the transcription start; weak evidence (a person inferred or reviewed a computer inference of sequence function based on similarity to a consensus sequence.; gene expression analysis). PMID 28266056
- yjhIHG (promoter yjhIp, sigma32): yjhI, KpLE2 phage-like element; putative DNA-binding transcriptional regulator YjhI; yjhH, KpLE2 phage-like element; putative 2-dehydro-3-deoxy-D-pentonate aldolase; yjhG, KpLE2 phage-like element; D-xylonate dehydratase
    activator when bound to cyclic-AMP, site agtgtgtacaAGATCACATTTaatcacatca at -14.0 from the transcription start; weak evidence (automated inference based on similarity to consensus sequences; gene expression analysis). PMID 31482281
- cas3 (promoter cas3p, sigma70): cas3, CRISPR-associated endonuclease/helicase Cas3
    activator when bound to cyclic-AMP, site gtaattcgatATTTATGAGCAGCATCGAAAAAtagcccgctg at -60.0 from the first gene; confirmed evidence (a person inferred or reviewed a computer inference of sequence function based on similarity to a consensus sequence.; binding of purified proteins; site mutation; gene expression analysis). PMID 31941083
- galETK (promoter galEp, sigma38): galE, UDP-glucose 4-epimerase; galT, galactose-1-phosphate uridylyltransferase; galK, galactokinase
    activator when bound to cyclic-AMP, site acgattccacTAATTTATTCCATGTCACACTTttcgcatctt at -41.5 from the transcription start; strong evidence (a person inferred or reviewed a computer inference of sequence function based on similarity to a consensus sequence.; site mutation; gene expression analysis). PMID 10760580, 17630975, 1569008, 2186968, 2537823
- gltBDF (promoter gltBp2, sigma38): gltB, glutamate synthase subunit GltB; gltD, glutamate synthase subunit GltD; gltF, periplasmic protein GltF
    repressor when bound to cyclic-AMP, site tttaataaagAATTTTGCGCTAAAGCACATTTctgtaccaat at -65.5 from the transcription start; confirmed evidence (a person inferred or reviewed a computer inference of sequence function based on similarity to a consensus sequence.; binding of purified proteins; site mutation; gene expression analysis). PMID 17233899
- araFGH (promoter araFp3, sigma38): araF, arabinose ABC transporter periplasmic binding protein; araG, arabinose ABC transporter ATP binding subunit; araH, arabinose ABC transporter membrane subunit
    activator when bound to cyclic-AMP, site tgtaattctgCGATGTGATATTGCTCTCCTATggagaattaa at -42.5 from the transcription start; confirmed evidence (site mutation; a person inferred or reviewed a computer inference of sequence function based on similarity to a consensus sequence.; binding of purified proteins; gene expression analysis). PMID 10715008, 1400237, 2231717
- cyaR (promoter cyaRp2, sigma24): cyaR, small regulatory RNA CyaR
    activator when bound to cyclic-AMP, site ggatggaaaaTTCTTAGAAACCGATCACATACagctgcattt at -42.5 from the transcription start; confirmed evidence (automated inference based on similarity to consensus sequences; binding of purified proteins; site mutation; gene expression analysis). PMID 18619465, 18978044
- cyaR (promoter cyaRp3, sigma38): cyaR, small regulatory RNA CyaR
    activator when bound to cyclic-AMP, site ggatggaaaaTTCTTAGAAACCGATCACATACagctgcattt at -42.5 from the transcription start; confirmed evidence (automated inference based on similarity to consensus sequences; binding of purified proteins; site mutation; gene expression analysis). PMID 18619465, 18978044
- metK (promoter metKp2, sigma38): metK, methionine adenosyltransferase
    repressor when bound to cyclic-AMP, site gtttttaacaGAATGAGACACGATTCAAAAAAaagtggaaat at -60.5 from the transcription start; weak evidence (automated inference based on similarity to consensus sequences; gene expression analysis). PMID 15520470
- mlc-ynfK (promoter mlcp, sigma32): mlc, DNA-binding transcriptional repressor Mlc; bidA, dethiobiotin synthetase BidA
    activator when bound to cyclic-AMP, site aaagcccgaaAAATGTGCTGTTAATCACATGCctaagtaaaa at -70.5 from the transcription start; weak evidence (a person inferred or reviewed a computer inference of sequence function based on similarity to a consensus sequence.; automated inference based on similarity to consensus sequences; gene expression analysis). PMID 11340070, 29343727
- csiE (promoter csiEp2, sigma38): csiE, stationary phase-inducible protein CsiE
    activator when bound to cyclic-AMP, site acgcttgccaACATTTCTGATGATTAGCATTCccttcgccat at -42.5 from the transcription start; weak evidence (gene expression analysis). PMID 8596457
- rhaSR (promoter rhaSp2, sigma38): rhaS, DNA-binding transcriptional activator RhaS; rhaR, DNA-binding transcriptional activator RhaR
    activator when bound to cyclic-AMP, site gctcaccgcaTTTCCTGAAAATTCACGCTGTAtcttgaaaaa at -92.5 from the transcription start; confirmed evidence (a person inferred or reviewed a computer inference of sequence function based on similarity to a consensus sequence.; binding of purified proteins; site mutation; gene expression analysis). PMID 11073923
    activator when bound to cyclic-AMP, site tgaattgtggTGATGTGATGCTCACCGCATTTcctgaaaatt at -111.5 from the transcription start; confirmed evidence (automated inference based on similarity to consensus sequences; binding of purified proteins; site mutation; gene expression analysis). PMID 11073923, 15520470
- murQP (promoter murQp, sigma38): murQ, N-acetylmuramic acid 6-phosphate etherase; murP, N-acetylmuramic acid-specific PTS enzyme IICB component / anhydro-N-acetylmuramic acid transporter
    activator when bound to cyclic-AMP, site ccgcttaagtTCTTATGACGCTCTTCACACTCtgcgagtgta at -71.5 from the transcription start; strong evidence (automated inference based on similarity to consensus sequences; binding of purified proteins; gene expression analysis). PMID 18723630
- mpl (promoter mplp, sigma38): mpl, UDP-N-acetylmuramate—L-alanyl-γ-D-glutamyl-meso-2,6-diaminoheptanedioate ligase
    activator when bound to cyclic-AMP, site caatgttgcgCTCAGGTGAATCGCGCCAGCAAattacggatt at -37.5 from the transcription start; weak evidence (automated inference based on similarity to consensus sequences). PMID 8647276
- pdhR-aceEF-lpdA (promoter pdhRp2, sigma38): pdhR, DNA-binding transcriptional dual regulator PdhR; aceE, pyruvate dehydrogenase E1 component; aceF, pyruvate dehydrogenase E2 subunit; lpd, lipoamide dehydrogenase
    activator when bound to cyclic-AMP, site atatatgtcaAGTTGTTAAAATGTGCACAGTTtcatgatttc at -70.5 from the transcription start; weak evidence (automated inference based on similarity to consensus sequences; a person inferred or reviewed a computer inference of sequence function based on similarity to a consensus sequence.; gene expression analysis). PMID 15659676, 8057842
    activator when bound to cyclic-AMP, site ctttgaaacgTTATATATGTCAAGTTGTTAAAatgtgcacag at -82.5 from the transcription start; weak evidence (automated inference based on similarity to consensus sequences; a person inferred or reviewed a computer inference of sequence function based on similarity to a consensus sequence.; gene expression analysis). PMID 15659676, 8057842
    activator when bound to cyclic-AMP, site tacatcaaagAAGTTTGAATTGTTACAAAAAGacttccgtca at -377.5 from the transcription start; weak evidence (automated inference based on similarity to consensus sequences; gene expression analysis). PMID 15659676
    activator when bound to cyclic-AMP, site taaagtctacATTTGTGCATAGTTACAACTTTgaaacgttat at -110.5 from the transcription start; weak evidence (automated inference based on similarity to consensus sequences; gene expression analysis). PMID 15659676
    activator when bound to cyclic-AMP, site caagttgttaAAATGTGCACAGTTTCATGATTtcaatcaaaa at -62.5 from the transcription start; weak evidence (automated inference based on similarity to consensus sequences; gene expression analysis). PMID 15659676
    activator when bound to cyclic-AMP, site atgtgcacagTTTCATGATTTCAATCAAAACCtgtatggaca at -50.5 from the transcription start; weak evidence (automated inference based on similarity to consensus sequences; gene expression analysis). PMID 15659676
- ompF (promoter ompFp2, sigma38): ompF, outer membrane porin F
    activator when bound to cyclic-AMP, site gtctctatggAAATATGACGGTGTTCACAAAGttccttaaat at -121.5 from the transcription start; weak evidence (automated inference based on similarity to consensus sequences; gene expression analysis). PMID 15659676
    activator when bound to cyclic-AMP, site aagttccttaAATTTTACTTTTGGTTACATATtttttctttt at -92.5 from the transcription start; weak evidence (automated inference based on similarity to consensus sequences; gene expression analysis). PMID 15659676
    activator when bound to cyclic-AMP, site tttgaaaccaAATCTTTATCTTTGTAGCACTTtcacggtagc at -52.5 from the transcription start; weak evidence (automated inference based on similarity to consensus sequences; gene expression analysis). PMID 15659676
- gadBC (promoter gadBp2, sigma38): gadB, glutamate decarboxylase B; gadC, L-glutamate:4-aminobutyrate antiporter
    repressor when bound to cyclic-AMP, site cgataaataaCATTAGGATTTTGTTATTTAAAcacgagtcct at -63.5 from the transcription start; weak evidence (a person inferred or reviewed a computer inference of sequence function based on similarity to a consensus sequence.; gene expression analysis). PMID 11238978
- ptsHI-crr (promoter ptsHp, sigma32): ptsH, phosphocarrier protein HPr; ptsI, PTS enzyme I; crr, Enzyme IIAGlc
    activator when bound to cyclic-AMP, site ttaggtgcttTTTTGTGGCCTGCTTCAAACTTtcgcccctcc at -63.5 from the transcription start; strong evidence (binding of purified proteins; a person inferred or reviewed a computer inference of sequence function based on similarity to a consensus sequence.; gene expression analysis). PMID 10469172, 10464268, 7852310
- osmY (promoter osmYp2, sigma38): osmY, osmotically inducible protein Y
    repressor when bound to cyclic-AMP, site tgtgatctatATTTAACAAAGTGATGACATTTctgacggcgt at 1.5 from the transcription start; weak evidence (inferred by a human based on computational evidence; a person inferred or reviewed a computer inference of sequence function based on similarity to a consensus sequence.; gene expression analysis). PMID 21673794, 8253679
    repressor when bound to cyclic-AMP, site tttaacaaagTGATGACATTTCTGACGGCGTTaaataccgtt at 12.5 from the transcription start; weak evidence (inferred by a human based on computational evidence; gene expression analysis). PMID 21673794, 8253679
    repressor when bound to cyclic-AMP, site gcggtttcaaAATTGTGATCTATATTTAACAAagtgatgaca at -12.5 from the transcription start; weak evidence (inferred by a human based on computational evidence; a person inferred or reviewed a computer inference of sequence function based on similarity to a consensus sequence.; gene expression analysis). PMID 21673794, 8253679
- acs-yjcHG (promoter acsp, sigma38): acs, acetyl-CoA synthetase (AMP-forming); yjcH, DUF485 domain-containing inner membrane protein YjcH; actP, acetate/glycolate:cation symporter
    activator when bound to cyclic-AMP, site aattctacttTTGCGTGATCTGTCGCCCAAATactaaacaaa at -69.5 from the transcription start; confirmed evidence (automated inference based on similarity to consensus sequences; binding of purified proteins; site mutation; gene expression analysis). PMID 10894724, 12923087, 17630973
    activator when bound to cyclic-AMP, site ttaatcaactTTTGTTGCTGACCTTCAAAAATtaccctgccg at -122.5 from the transcription start; confirmed evidence (binding of purified proteins; site mutation; automated inference based on similarity to consensus sequences; gene expression analysis). PMID 10894724, 12923087, 17630973
- sohB (promoter sohBp, sigma38): sohB, S49 peptidase family protein
    repressor when bound to cyclic-AMP, site gcctgttgtaAACTGTGAGCCAAAGCGTTGTTtaaccaaggt at 19.5 from the transcription start; weak evidence (automated inference based on similarity to consensus sequences). PMID 8647276
- mglBAC (promoter mglBp2, sigma38): mglB, D-galactose/methyl-galactoside ABC transporter periplasmic binding protein; mglA, D-galactose/methyl-galactoside ABC transporter ATP binding subunit; mglC, D-galactose/methyl-galactoside ABC transporter membrane subunit
    activator when bound to cyclic-AMP, site accgctttcaATCTGTGAGTGATTTCACAGTAtcttaacaat at -41.5 from the transcription start; confirmed evidence (automated inference based on similarity to consensus sequences; binding of cellular extracts; site mutation; binding of purified proteins; gene expression analysis). PMID 15520470, 17608696, 17630975, 19054109, 8416900
- csgDEFG (promoter csgDp3, sigma38): csgD, DNA-binding transcriptional dual regulator CsgD; csgE, curli assembly component CsgE; csgF, curli assembly component CsgF; csgG, curli secretion channel
    activator when bound to cyclic-AMP, site acgagttacaTTTAGTTACATGTTTAACACTTgatttaagat at -42.5 from the transcription start; weak evidence (automated inference based on similarity to consensus sequences; gene expression analysis). PMID 15520470, 29196655
    activator when bound to cyclic-AMP, site tttatatgcaTTATTAGTAAGTTATCACCATTtgtatgattt at -170.5 from the transcription start; weak evidence (automated inference based on similarity to consensus sequences; gene expression analysis). PMID 15520470
- oxyR (promoter oxyRp2, sigma38): oxyR, DNA-binding transcriptional dual regulator OxyR
    activator when bound to cyclic-AMP; weak evidence (a person inferred or reviewed a computer inference of sequence function based on similarity to a consensus sequence.; gene expression analysis). PMID 9324269
- gadAX (promoter gadAp2, sigma38): gadA, glutamate decarboxylase A; gadX, DNA-binding transcriptional dual regulator GadX
    repressor when bound to cyclic-AMP, site cgtttttctgCTTAGGATTTTGTTATTTAAATtaagcctgta at -62.5 from the transcription start; weak evidence (a person inferred or reviewed a computer inference of sequence function based on similarity to a consensus sequence.; gene expression analysis). PMID 11238978
- epd-pgk-fbaA (promoter epdp2, sigma38): epd, D-erythrose-4-phosphate dehydrogenase; pgk, phosphoglycerate kinase; fbaA, fructose-bisphosphate aldolase class II
    activator when bound to cyclic-AMP, site aaggggataaAAGTGTGATGTGAGTCAGATAAatgtcttctt at -70.5 from the transcription start; confirmed evidence (a person inferred or reviewed a computer inference of sequence function based on similarity to a consensus sequence.; binding of cellular extracts; site mutation; gene expression analysis). PMID 9851989
- rseD-rpoE-rseABC (promoter rseDp1, sigma54): rseD, rpoE leader peptide; rpoE, RNA polymerase sigma factor RpoE; rseA, anti-sigma-E factor RseA; rseB, anti-sigma factor stabilizing protein RseB; rseC, regulatory protein RseC
    activator when bound to cyclic-AMP, site agcatcatgtTGTGCGGATAAACACCTgctattttaa at -23.0 from the transcription start; strong evidence (a person inferred or reviewed a computer inference of sequence function based on similarity to a consensus sequence.; binding of purified proteins; gene expression analysis). PMID 27629414
- frlABCDR (promoter frlAp1, sigma70): frlA, fructoselysine/psicoselysine transporter; frlB, fructoselysine 6-phosphate deglycase; frlC, fructoselysine 3-epimerase; frlD, fructoselysine 6-kinase; frlR, DNA-binding transcriptional regulator FrlR
    activator when bound to cyclic-AMP, site ctgtgcgaaaTTTTGTGATCTTCCTCCACATTacataacatc at -40.5 from the transcription start; weak evidence (a person inferred or reviewed a computer inference of sequence function based on similarity to a consensus sequence.; gene expression analysis). PMID 32979851
- ytfK (promoter ytfKp2): ytfK, stringent response modulator YtfK
    activator when bound to cyclic-AMP, site ttcccgcaagTGTGATGCCAGTTTGCggtcaagcgc at -55.5 from the transcription start; confirmed evidence (a person inferred or reviewed a computer inference of sequence function based on similarity to a consensus sequence.; binding of purified proteins; site mutation; gene expression analysis). PMID 34803996
- cycA: cycA, D-serine/alanine/glycine:H+symporter
    activator when bound to cyclic-AMP, site aagcgtgtatTTTTGTGAGCTGTTTCGCGTTAtcaccgtgat at -187.5 from the first gene; confirmed evidence (inferred by computational analysis; binding of cellular extracts; binding of purified proteins; gene expression analysis). PMID 35336222
- htpG: htpG, chaperone protein HtpG
    repressor when bound to cyclic-AMP, site aaaaaatcacTGAAGTGATCCTCGCCACCAAccccacggtt at -292.0 from the first gene; weak evidence (automated inference based on similarity to consensus sequences; electrophoretic mobility shift assay with purified protein evidence; quantitative reverse transcription polymerase chain reaction evidence). PMID 37114659
    repressor when bound to cyclic-AMP, site gtttttaagcAAACGAGAGCAGGATCACCTGctctcgcttg at -97.0 from the first gene; weak evidence (automated inference based on similarity to consensus sequences; electrophoretic mobility shift assay with purified protein evidence; quantitative reverse transcription polymerase chain reaction evidence). PMID 37114659
- entF: entF, apo-serine activating enzyme
    repressor when bound to cyclic-AMP, site catggggttaTGGTGTGACGGCGTTAAAAGTaggaagtgag at -1414.0 from the first gene; weak evidence (automated inference based on similarity to consensus sequences; electrophoretic mobility shift assay with purified protein evidence; quantitative reverse transcription polymerase chain reaction evidence). PMID 37114659
- purH: purH, bifunctional AICAR transformylase/IMP cyclohydrolase
    repressor when bound to cyclic-AMP, site accggctgttTGTGTGAAGTGATTCACATCCgccgtgtcga at -352.0 from the first gene; weak evidence (automated inference based on similarity to consensus sequences; electrophoretic mobility shift assay with purified protein evidence; quantitative reverse transcription polymerase chain reaction evidence). PMID 37114659
    repressor when bound to cyclic-AMP, site cacagtcaaaATTGTGATCACCATTGAAAGAgaaaaattcg at -152.0 from the first gene; weak evidence (automated inference based on similarity to consensus sequences; electrophoretic mobility shift assay with purified protein evidence; quantitative reverse transcription polymerase chain reaction evidence). PMID 37114659
- yehDCBA: yehD, putative fimbrial protein YehD; yehC, putative fimbrial chaperone YehC; yehB, putative fimbrial usher protein YehB; yehA, putative fimbrial adhesin YehA
    activator when bound to cyclic-AMP; unrated evidence (beta-galactosidase reporter gene assay evidence). PMID 20345943
- elfA: elfA, putative laminin-binding fimbrial subunit
    activator when bound to cyclic-AMP; unrated evidence (beta-galactosidase reporter gene assay evidence). PMID 20345943
- sfmA: sfmA, putative fimbrial protein SfmA
    activator when bound to cyclic-AMP; unrated evidence (beta-galactosidase reporter gene assay evidence). PMID 20345943
- yfcV: yfcV, putative fimbrial protein YfcV
    activator when bound to cyclic-AMP; unrated evidence (beta-galactosidase reporter gene assay evidence). PMID 20345943
- ybgD: ybgD, putative fimbrial protein YbgD
    activator when bound to cyclic-AMP; unrated evidence (beta-galactosidase reporter gene assay evidence). PMID 20345943
- yraH: yraH, putative fimbrial protein YraH
    activator when bound to cyclic-AMP; unrated evidence (beta-galactosidase reporter gene assay evidence). PMID 20345943
- fucAO (promoter fucAp, sigma70): fucA, L-fuculose-phosphate aldolase; fucO, L-1,2-propanediol oxidoreductase
    activator when bound to cyclic-AMP, site tttactgtgaTTAGTTGAACCAGGTCACAAAAtataagcttg at -70.5 from the transcription start; strong evidence (site mutation; a person inferred or reviewed a computer inference of sequence function based on similarity to a consensus sequence.; gene expression analysis; beta-galactosidase reporter gene assay evidence). PMID 15520470, 2834341, 38612757
    activator when bound to cyclic-AMP, site gctaattcaaTAGTGTGAAAGGAACAACATTAttgccctgtt at 20.5 from the transcription start; strong evidence (a person inferred or reviewed a computer inference of sequence function based on similarity to a consensus sequence.; site mutation; gene expression analysis; beta-galactosidase reporter gene assay evidence). PMID 15520470, 2834341, 38612757
- aphA: aphA, acid phosphatase / phosphotransferase
    activator when bound to cyclic-AMP; unrated evidence (beta-galactosidase reporter gene assay evidence). PMID 39040525
- fadL (promoter fadLp, sigma38): fadL, long-chain fatty acid outer membrane channel / bacteriophage T2 receptor
    activator when bound to cyclic-AMP, site gcaaaatcggATAAGTGACCGAAATCACACTTaaaaatgatc at -157.5 from the transcription start; strong evidence (binding of purified proteins; gene expression analysis). PMID 23029459
- melR (promoter melRp, sigma70): melR, DNA-binding transcriptional dual regulator MelR
    activator when bound to cyclic-AMP, site taaactcagaTCCTGCGTGAAGCAGCAGTAAAtctgagttta at -155.5 from the transcription start; strong evidence (binding of purified proteins; automated inference based on similarity to consensus sequences; a person inferred or reviewed a computer inference of sequence function based on similarity to a consensus sequence.; gene expression analysis). PMID 10760178, 10760179, 11742992, 16621812, 8729576
    activator when bound to cyclic-AMP, site agagggtgaaAACCGTGCTCCCACTCGCAGTCatcctccctc at -41.5 from the transcription start; strong evidence (binding of purified proteins; automated inference based on similarity to consensus sequences; a person inferred or reviewed a computer inference of sequence function based on similarity to a consensus sequence.; gene expression analysis). PMID 10760178, 10760179, 11742992, 15520470, 16621812, 2851497
- nagBACD (promoter nagBp, sigma70): nagB, glucosamine-6-phosphate deaminase; nagA, N-acetylglucosamine-6-phosphate deacetylase; nagC, DNA-binding transcriptional dual regulator NagC; umpH, UMP phosphatase
    activator when bound to cyclic-AMP, site gagtgtgtgaAAATTTAATTCGTATCGCAAATtaaacgcgtg at -104.5 from the transcription start; strong evidence (a person inferred or reviewed a computer inference of sequence function based on similarity to a consensus sequence.; binding of purified proteins). PMID 1848637
    activator when bound to cyclic-AMP, site aacgcgtgtcTTTTGTGAGTTTTGTCACCAAAtatcgttatt at -70.5 from the transcription start; confirmed evidence (binding of purified proteins; a person inferred or reviewed a computer inference of sequence function based on similarity to a consensus sequence.; binding of cellular extracts; gene expression analysis). PMID 1848637, 7934873, 9469834, 11139621, 3284790
    repressor when bound to cyclic-AMP, site gagtgtgtgaAAATTTAATTCGTATCGCAAATtaaacgcgtg at -104.5 from the transcription start; strong evidence (a person inferred or reviewed a computer inference of sequence function based on similarity to a consensus sequence.; binding of purified proteins). PMID 1848637
    repressor when bound to cyclic-AMP, site aacgcgtgtcTTTTGTGAGTTTTGTCACCAAAtatcgttatt at -70.5 from the transcription start; confirmed evidence (binding of purified proteins; a person inferred or reviewed a computer inference of sequence function based on similarity to a consensus sequence.; binding of cellular extracts; gene expression analysis). PMID 1848637, 7934873, 9469834, 11139621, 3284790
- nirBDC-cysG (promoter nirBp, sigma70): nirB, nitrite reductase (NADH) large subunit; nirD, nitrite reductase (NADH) small subunit; nirC, nitrite transporter NirC; cysG, siroheme synthase
    repressor when bound to cyclic-AMP, site acgctgtcgtCTTTGTGATGTGCTTCCTGTTAggtttcgtca at -296.5 from the transcription start; weak evidence (automated inference based on similarity to consensus sequences; gene expression analysis). PMID 15520470
    repressor when bound to cyclic-AMP, site atataaaggtGAATTTGATTTACATCAATAAGcggggttgct at -41.5 from the transcription start; weak evidence (automated inference based on similarity to consensus sequences; gene expression analysis). PMID 15520470
- nrdAB-yfaE (promoter nrdAp, sigma70): nrdA, ribonucleoside-diphosphate reductase 1 subunit α; nrdB, ribonucleoside-diphosphate reductase 1 subunit β; yfaE, ferredoxin-like diferric-tyrosyl radical cofactor maintenance protein YfaE
    activator when bound to cyclic-AMP, site gaaatcgccgAACAGTTATTTTTAACAAATTTttctcttccc at -136.5 from the transcription start; weak evidence (automated inference based on similarity to consensus sequences; gene expression analysis). PMID 15520470
- ompA (promoter ompAp1, sigma70): ompA, outer membrane protein A
    activator when bound to cyclic-AMP, site tttttttcatATGCCTGACGGAGTTCACACTTgtaagttttc at -39.5 from the transcription start; weak evidence (a person inferred or reviewed a computer inference of sequence function based on similarity to a consensus sequence.; gene expression analysis). PMID 2160397, 7021177
- ompF (promoter ompFp, sigma70): ompF, outer membrane porin F
    activator when bound to cyclic-AMP, site tttgaaaccaAATCTTTATCTTTGTAGCACTTtcacggtagc at -52.5 from the transcription start; weak evidence (automated inference based on similarity to consensus sequences; gene expression analysis). PMID 15659676
    activator when bound to cyclic-AMP, site aagttccttaAATTTTACTTTTGGTTACATATtttttctttt at -92.5 from the transcription start; weak evidence (automated inference based on similarity to consensus sequences; gene expression analysis). PMID 15659676
    activator when bound to cyclic-AMP, site gtctctatggAAATATGACGGTGTTCACAAAGttccttaaat at -121.5 from the transcription start; weak evidence (automated inference based on similarity to consensus sequences; gene expression analysis). PMID 15659676
- oxyR (promoter oxyRp, sigma70): oxyR, DNA-binding transcriptional dual regulator OxyR
    activator when bound to cyclic-AMP; weak evidence (a person inferred or reviewed a computer inference of sequence function based on similarity to a consensus sequence.; gene expression analysis). PMID 9324269
- relA-mazEF (promoter relAp2, sigma70): relA, GDP/GTP pyrophosphokinase; mazE, antitoxin of the MazF-MazE toxin-antitoxin system MazE; mazF, endoribonuclease toxin MazF
    activator when bound to cyclic-AMP, site gatcgcgaaaAACTGGAACGCTTTTCGCATTCtgaaggcctg at -60.5 from the transcription start; confirmed evidence (a person inferred or reviewed a computer inference of sequence function based on similarity to a consensus sequence.; binding of purified proteins; site mutation). PMID 17159291
- dusB-fis (promoter dusBp, sigma70): dusB, tRNA-dihydrouridine synthase B; fis, DNA-binding transcriptional dual regulator Fis
    activator when bound to cyclic-AMP, site cataaagaaaAATTGAGAACTTACTCAAATTTctttgagtgt at -167.5 from the transcription start; weak evidence (automated inference based on similarity to consensus sequences; gene expression analysis). PMID 15520470
    activator when bound to cyclic-AMP, site acgcggggcgAAGTGCGAGCAAGCTCACAAAAggcacgtaaa at -252.5 from the transcription start; weak evidence (automated inference based on similarity to consensus sequences; gene expression analysis). PMID 15520470
    activator when bound to cyclic-AMP, site tttaaatgcaATTCTTTGATCCATCTCAGAGGattggtcaaa at -63.0 from the transcription start; strong evidence (binding of purified proteins; gene expression analysis). PMID 11279109
    repressor when bound to cyclic-AMP, site tttaaatgcaATTCTTTGATCCATCTCAGAGGattggtcaaa at -63.0 from the transcription start; strong evidence (binding of purified proteins; gene expression analysis). PMID 11279109
- galS (promoter galSp, sigma70): galS, DNA-binding transcriptional dual regulator GalS
    activator when bound to cyclic-AMP, site ccgtttccatTGCTGTGACTCGATTCACGAAGtcctgtattc at -42.5 from the transcription start; strong evidence (automated inference based on similarity to consensus sequences; a person inferred or reviewed a computer inference of sequence function based on similarity to a consensus sequence.; binding of cellular extracts; gene expression analysis). PMID 15520470, 17630975, 7934815, 8416900
- galE (promoter galEp1, sigma70): galE, UDP-glucose 4-epimerase
    activator when bound to cyclic-AMP, site acgattccacTAATTTATTCCATGTCACACTTttcgcatctt at -41.5 from the transcription start; strong evidence (a person inferred or reviewed a computer inference of sequence function based on similarity to a consensus sequence.; site mutation; gene expression analysis). PMID 10760580, 17630975, 1569008, 2186968, 2537823
- galE (promoter galEp2, sigma70): galE, UDP-glucose 4-epimerase
    repressor when bound to cyclic-AMP, site acgattccacTAATTTATTCCATGTCACACTTttcgcatctt at -36.5 from the transcription start; strong evidence (a person inferred or reviewed a computer inference of sequence function based on similarity to a consensus sequence.; site mutation; gene expression analysis). PMID 10760580, 17630975, 1569008, 2186968, 2537823
- glnAZ (promoter glnAp1, sigma70): glnA, glutamine synthetase; glnZ, small regulatory RNA GlnZ
    activator when bound to cyclic-AMP, site ttgcagagtcCCTTTGTGATCGCTTTCACGGAgcataaaaag at -71.5 from the transcription start; weak evidence (a person inferred or reviewed a computer inference of sequence function based on similarity to a consensus sequence.). PMID 2858855
- glpABC (promoter glpAp, sigma70): glpA, anaerobic glycerol-3-phosphate dehydrogenase subunit A; glpB, anaerobic glycerol-3-phosphate dehydrogenase subunit B; glpC, anaerobic glycerol-3-phosphate dehydrogenase subunit C
    activator when bound to cyclic-AMP, site aattatgagcGAATATGCGCGAAATCAAACAAttcatgtttt at -0.5 from the transcription start; strong evidence (a person inferred or reviewed a computer inference of sequence function based on similarity to a consensus sequence.; binding of purified proteins; gene expression analysis). PMID 1372899, 1556120, 9179845
    activator when bound to cyclic-AMP, site ttcataaattAAATGTGAATTGCCGCACACATtattaaataa at -90.5 from the transcription start; strong evidence (automated inference based on similarity to consensus sequences; a person inferred or reviewed a computer inference of sequence function based on similarity to a consensus sequence.; binding of purified proteins; gene expression analysis). PMID 1372899, 15520470, 1556120, 9179845
    activator when bound to cyclic-AMP, site aaatgttcaaAATGACGCATGAAATCACGTTTcactttcgaa at -40.5 from the transcription start; strong evidence (a person inferred or reviewed a computer inference of sequence function based on similarity to a consensus sequence.; binding of purified proteins; gene expression analysis). PMID 1372899, 1556120, 9179845
- glpD (promoter glpDp, sigma70): glpD, aerobic glycerol 3-phosphate dehydrogenase
    activator when bound to cyclic-AMP, site ataaacgccaTAATGTTATACATATCACTCTAaaatgttttt at -63.5 from the transcription start; strong evidence (a person inferred or reviewed a computer inference of sequence function based on similarity to a consensus sequence.; binding of purified proteins; gene expression analysis). PMID 1372899, 3045087, 8955388
- glpTQ (promoter glpTQp, sigma70): glpT, sn-glycerol 3-phosphate:phosphate antiporter; glpQ, glycerophosphoryl diester phosphodiesterase GlpQ
    activator when bound to cyclic-AMP, site ttcgaaagtgAAACGTGATTTCATGCGTCATTttgaacattt at -91.5 from the transcription start; strong evidence (a person inferred or reviewed a computer inference of sequence function based on similarity to a consensus sequence.; binding of purified proteins; gene expression analysis). PMID 1372899, 1556120, 9179845
    activator when bound to cyclic-AMP, site ttatttaataATGTGTGCGGCAATTCACATTTaatttatgaa at -41.5 from the transcription start; strong evidence (automated inference based on similarity to consensus sequences; a person inferred or reviewed a computer inference of sequence function based on similarity to a consensus sequence.; binding of purified proteins; gene expression analysis). PMID 1372899, 15520470, 1556120, 9179845
    activator when bound to cyclic-AMP, site aaaacatgaaTTGTTTGATTTCGCGCATATTCgctcataatt at -131.5 from the transcription start; strong evidence (a person inferred or reviewed a computer inference of sequence function based on similarity to a consensus sequence.; binding of purified proteins; gene expression analysis). PMID 1372899, 1556120, 9179845
- ivbL (promoter ivbLp, sigma70): ivbL, ilvBN operon leader peptide
    activator when bound to cyclic-AMP, site attcagtacaAAACGTGATCAACCCCTCAATTttcccttgct at -64.0 from the transcription start; strong evidence (binding of purified proteins; a person inferred or reviewed a computer inference of sequence function based on similarity to a consensus sequence.). PMID 6292893, 6095192
- lacZYA (promoter lacZp1, sigma70): lacZ, β-galactosidase; lacY, lactose permease; lacA, galactoside O-acetyltransferase
    activator when bound to cyclic-AMP, site gcaacgcaatTAATGTGAGTTAGCTCACTCATtaggcacccc at -61.5 from the transcription start; confirmed evidence (site mutation; binding of purified proteins; a person inferred or reviewed a computer inference of sequence function based on similarity to a consensus sequence.; gene expression analysis). PMID 12881519, 15385551, 1569008, 1649816, 16934214, 29728462, 3907860, 8990294, 9737918
    activator when bound to cyclic-AMP, site tgttgtgtggAATTGTGAGCGGATAACAATTTcacacaggaa at 11.5 from the transcription start; strong evidence (a person inferred or reviewed a computer inference of sequence function based on similarity to a consensus sequence.; binding of purified proteins). PMID 1987134, 2166165, 6259624
- malEFGH (promoter malEp, sigma70): malE, maltose ABC transporter periplasmic binding protein; malF, maltose ABC transporter membrane subunit MalF; malG, maltose ABC transporter membrane subunit MalG; malH, small regulatory RNA MalH
    activator when bound to cyclic-AMP, site agaacacggcTTCTGTGAACTAAACCGAGGTCatgtaaggaa at -171.5 from the transcription start; confirmed evidence (binding of purified proteins; site mutation; automated inference based on similarity to consensus sequences). PMID 1824723, 2538630, 2664421
    activator when bound to cyclic-AMP, site atgtaaggaaTTTCGTGATGTTGCTTGCAAAAatcgtggcga at -139.5 from the transcription start; confirmed evidence (site mutation; a person inferred or reviewed a computer inference of sequence function based on similarity to a consensus sequence.; binding of purified proteins). PMID 11013224, 1824723, 2538630
    activator when bound to cyclic-AMP, site cgtggcgattTTATGTGCGCATCTCCACATTAccgccaattc at -105.5 from the transcription start; confirmed evidence (binding of purified proteins; site mutation; a person inferred or reviewed a computer inference of sequence function based on similarity to a consensus sequence.; automated inference based on similarity to consensus sequences). PMID 11013224, 1824723, 2664421, 2538630
    activator when bound to cyclic-AMP, site ttaccgccaaTTCTGTAACAGAGATCACACAAagcgacggtg at -76.5 from the transcription start; confirmed evidence (site mutation; a person inferred or reviewed a computer inference of sequence function based on similarity to a consensus sequence.; binding of purified proteins). PMID 11013224, 1824723, 2538630, 1569008

Encoded by: crp
Also called: GurB; Csm; Cap; Crp
Active forms: CRP-cyclic-AMP DNA-binding transcriptional dual regulator
Effectors that activate it: cyclic-AMP
